microRNA: hsa-miR-181b-2-3p
Species: Homo sapiens
Database: miRTarBase
Content: experimentally tested microRNA to target interactions; genes are those of the organism named

Repressed targets with strong evidence (1):
- TLR4 (toll like receptor 4): Luciferase reporter assay, qRT-PCR, Western blot; PMID 27641447

Weak evidence from HITS-CLIP, PMID 19536157 (10):
- FSTL1 (follistatin like 1)
- GPR132 (G protein-coupled receptor 132)
- INSYN2B (inhibitory synaptic factor family member 2B)
- PCMTD1 (protein-L-isoaspartate (D-aspartate) O-methyltransferase domain containing 1)
- PDIK1L (PDLIM1 interacting kinase 1 like)
- SH2D1A (SH2 domain containing 1A)
- SLC2A11 (solute carrier family 2 member 11)
- SLC5A12 (solute carrier family 5 member 12)
- SPOUT1 (SPOUT domain containing methyltransferase 1)
- ZNF460 (zinc finger protein 460)

Weak evidence from HITS-CLIP, PMID 23313552 (8):
- CD164 (CD164 molecule)
- CFAP107 (cilia and flagella associated protein 107)
- CLIC4 (CLIC family member 4)
- EDEM3 (ER degradation enhancing alpha-mannosidase like protein 3)
- MIDEAS (mitotic deacetylase associated SANT domain protein)
- MRPS25 (mitochondrial ribosomal protein S25)
- RIMKLB (ribosomal modification protein rimK like family member B)
- SLCO3A1 (solute carrier organic anion transporter family member 3A1)

Weak evidence from HITS-CLIP, PMID 23824327 (15):
- SLC35G3 (solute carrier family 35 member G3)
- PLCG2 (phospholipase C gamma 2)
- CILP2 (cartilage intermediate layer protein 2)
- FAM124A (family with sequence similarity 124 member A)
- GLUL (glutamate-ammonia ligase)
- ZIC4 (Zic family zinc finger 4)
- DNAH8 (dynein axonemal heavy chain 8)
- FBXL20 (F-box and leucine rich repeat protein 20)
- ABCG8 (ATP binding cassette subfamily G member 8)
- LONRF2 (LON peptidase N-terminal domain and ring finger 2)
- RHOBTB3 (Rho related BTB domain containing 3)
- ZNF398 (zinc finger protein 398)
- STYK1 (STY kinase 1)
- GABRB1 (gamma-aminobutyric acid type A receptor subunit beta1)
- CNDP1 (carnosine dipeptidase 1)

Weak evidence from HITS-CLIP, PMID 27418678 (2):
EPB42, NSL1

Weak evidence from PAR-CLIP, PMID 20371350 (1):
- RPL7L1 (ribosomal protein L7 like 1)

Weak evidence from PAR-CLIP, PMID 21572407 (6):
- RAP2C (RAP2C, member of RAS oncogene family)
- SRSF11 (serine and arginine rich splicing factor 11)
- CLTA (clathrin light chain A)
- ZNF543 (zinc finger protein 543)
- GFPT1 (glutamine--fructose-6-phosphate transaminase 1)
- SKI (SKI proto-oncogene)

Weak evidence from PAR-CLIP, PMID 22012620 (6):
ADARB2, FBXO47, IYD, MKNK2, NRL, OTUB2

Weak evidence from PAR-CLIP, PMID 22100165 (3):
ASB4, OSMR, SOWAHB

Weak evidence from PAR-CLIP, PMID 23446348 (6):
- ARL5B (ARF like GTPase 5B)
- MAPK1 (mitogen-activated protein kinase 1)
- PPP1R14C (protein phosphatase 1 regulatory inhibitor subunit 14C)
- QKI (QKI, KH domain containing RNA binding)
- SCUBE1 (signal peptide, CUB domain and EGF like domain containing 1)
- ZNF644 (zinc finger protein 644)

Weak evidence from PAR-CLIP, PMID 23592263 (1):
TSR1

Weak evidence from PAR-CLIP, PMID 23708386 (1):
- SPPL3 (signal peptide peptidase like 3)

Weak evidence from PAR-CLIP, PMID 24398324 (1):
- CSNK1G1 (casein kinase 1 gamma 1)

Weak evidence from PAR-CLIP, PMID 26701625 (3):
GTF2F1 RBM20 SLC37A2

Weak evidence from PAR-CLIP, PMID 27292025 (3):
AGO2, APOBEC4, PHB2
